Organism: Homo sapiens
Source: PhosphoSitePlus regulatory sites

Modified sites with a known effect (9):
- S507 phosphorylation: QGCSREAsPSRLSVA | process: cytoskeletal reorganization | PMID 22467876
- S533 phosphorylation: QGCSREAsRESSRDT | function: molecular association, regulation; intracellular localization | process: cytoskeletal reorganization | protein binding: EB1 (disrupted); IQGAP1 (disrupted) | note: inhibits binding with microtubules | PMID 19638411
- S537 phosphorylation: REASRESsRDTSPVR | function: molecular association, regulation; intracellular localization | process: cytoskeletal reorganization | protein binding: EB1 (disrupted); IQGAP1 (disrupted) | note: inhibits binding with microtubules | PMID 19638411
- S541 phosphorylation: RESSRDTsPVRSFQP | process: cytoskeletal reorganization | PMID 22467876
- S1013 phosphorylation: HSMPTHSsPRSRDYN | function: molecular association, regulation; phosphorylation | process: cell cycle regulation; cytoskeletal reorganization | protein binding: PLK1 (induced) | note: primes for phosphorylation at other sites | PMID 23045552
- S1027 phosphorylation: NPYNYSDsISPFNKS | process: cell cycle regulation | PMID 23045552
- S1034 phosphorylation: SISPFNKsALKEAMF | process: cell cycle regulation | PMID 23045552
- S1053 phosphorylation: DQFPDDLsLDHSDLV | process: cell cycle regulation | PMID 23045552
- S1092 phosphorylation: MKLTQEEsFSVWDEH | process: cell cycle regulation | PMID 23045552

Protein: CLASP2 (cytoplasmic linker associated protein 2)
Protein type: Cytoskeletal; Motility/polarity/chemotaxis
UniProt: O75122
